Organism: Xanthomonas oryzae pv. oryzae (strain KACC10331 / KXO85)

Sub-pathway: L-tryptophan from chorismate
Step 3 of 5: N-(5'-phosphoribosyl)anthranilate isomerase, gene trpF (XOO3254), UniProt Q5GXR3, EC 5.3.1.24
  N-(5-phospho-beta-D-ribosyl)anthranilate = 1-(2-carboxyphenylamino)-1-deoxy-D-ribulose 5-phosphate [RHEA:21540]
  Evidence for the pathway: by sequence model
Step 5 of 5: Tryptophan synthase alpha chain, gene trpA (XOO3251), UniProt Q5GXR6, EC 4.2.1.20
  (1S,2R)-1-C-(indol-3-yl)glycerol 3-phosphate + L-serine = D-glyceraldehyde 3-phosphate + L-tryptophan + H2O [RHEA:10532]
  Function: The alpha subunit is responsible for the aldol cleavage of indoleglycerol phosphate to indole and glyceraldehyde 3-phosphate.
  Evidence for the pathway: by sequence model

Pathway: L-tryptophan biosynthesis (amino-acid biosynthesis) in Xanthomonas oryzae pv. oryzae (strain KACC10331 / KXO85).
